HEPACAM: pathway-derived functional interactions
Reactome functional interaction network. Organism: Homo sapiens.

HEPACAM is acted on by [expression control] CEBPB, YY1.